Inpp5f (MGI:MGI:2141867)
Organism: Mus musculus
Type: Gene Ontology causal activity model

Annotated activities:
- Inpp5f acts causally upstream of or within regulation of phosphatidylinositol 3-kinase/protein kinase B signal transduction [GO_REF:0000008]
- Inpp5f acts causally upstream of or within phosphatidylinositol 3-kinase/protein kinase B signal transduction [PMID 19875726]
- Inpp5f acts causally upstream of or within cardiac muscle hypertrophy in response to stress [PMID 19875726]
- Inpp5f acts causally upstream of or within phosphatidylinositol catabolic process [PMID 19875726]